# ATP-dependent DNA helicase recG (recG, b3652, UniProt P24230)

Organism: Escherichia coli K-12 MG1655
EC: 5.6.2.4
Location: Cytoplasmic
General function: Replication, recombination and repair
Specific function: Critical role in recombination and DNA repair. Help process Holliday junction intermediates to mature products by catalyzing branch migration. Has a DNA unwinding activity characteristic of a DNA helicase with a 3' to 5' polarity. recG unwind branched duplex DNA (Y-DNA). Has a role in constitutive stable DNA replication (csdR) and R-loop formation

## Metabolites
Adenosine triphosphate; ADP; Inorganic phosphate; Water

## Gene Ontology
Function: adenyl nucleotide binding; adenyl ribonucleotide binding; ATP binding; ATP-dependent DNA helicase activity; ATP-dependent helicase activity; ATPase activity; ATPase activity, coupled; binding; catalytic activity; DNA helicase activity; helicase activity; hydrolase activity; hydrolase activity, acting on acid anhydrides; hydrolase activity, acting on acid anhydrides, in phosphorus-containing anhydrides; nucleic acid binding; nucleoside binding; nucleoside-triphosphatase activity; purine nucleoside binding; pyrophosphatase activity
Process: cellular macromolecule metabolic process; DNA metabolic process; DNA recombination; DNA repair; macromolecule metabolic process; metabolic process

## References
PMID 9278503, PMID 7686882, PMID 16738553, PMID 7774596, PMID 1544582, PMID 1938888, PMID 11053371, PMID 7957087